acyl-acid (cpd16863) in ModelSEED biochemistry

Formed in:
- Lecithin <=> glycerophosphatidylcholine + acyl-acid (rxn13040)
- lysophosphatidylcholine <=> glycerophosphatidylcholine + acyl-acid (rxn13047)
- 0.18873 Palmitoyl-CoA + 0.02997 Lauroyl-CoA + 0.053571 Myristoyl-CoA + 0.031552 Decanoyl-CoA + 0.47654 hexadecanoyl-9-ene-CoA + 0.12368 octadecanoyl-9-ene-CoA + 0.077912 octadecanoyl-CoA + 0.018042 tetradecanoyl-9-ene-CoA <=> CoA + acyl-acid (rxn13048)
- 2 Lecithin <=> glycerophosphatidylcholine + lysophosphatidylcholine + acyl-acid (rxn13086)
- Acyl-CoA <=> CoA + acyl-acid (rxn13093)
- H2O + ergosterol-ester <=> H+ + Ergosterol + acyl-acid (rxn13094)
- H2O + Triglyceride <=> H+ + 1,2-Diacyl-sn-glycerol + acyl-acid (rxn13095)
Consumed in:
- 0.005603 Ergosterol + 3.2e-05 Lanosterol + 0.000114 Fecosterol + 1.5e-05 Zymosterol + 0.000125 5,7,22,24(28)-Ergostatetraenol + 0.000373 ps_BS + 0.000697 Phosphatidylethanolamine + 0.002884 Lecithin + 0.000781 Triglyceride + 0.001531 1-Phosphatidyl-myo-inositol + 9.6e-05 Episterol + 5.6e-05 4,4-dimethylzymosterol + 0.000812 ergosterol-ester + 6.6e-05 inositol-mannose-P-inositol-P-D-ceramide + 0.000351 inositol-mannose-P-inositol-P-P-ceramide + 0.000206 acyl-acid <=> lipids (rxn12877)
- 0.005155 Ergosterol + 7.4e-05 Lanosterol + 6.8e-05 Fecosterol + 1.5e-05 Zymosterol + 0.000167 5,7,22,24(28)-Ergostatetraenol + 0.000302 ps_BS + 8.3e-05 Phosphatidylethanolamine + 0.00166 Lecithin + 0.003618 Triglyceride + 0.001656 1-Phosphatidyl-myo-inositol + 6.2e-05 Episterol + 4.6e-05 4,4-dimethylzymosterol + 0.004632 ergosterol-ester + 9e-06 inositol-mannose-P-inositol-P-D-ceramide + 7.5e-05 inositol-mannose-P-inositol-P-P-ceramide + 0.000723 acyl-acid <=> lipids (rxn13038)